MNXR159506: Metabolism (Formation/Degradation) of LysValPhe

Reaction: L-lysine + L-valine + L-phenylalanine = H(+) + Lys-Val-Phe + 2 H2O
Mass and charge balanced.

The same reaction in each source database:
- BiGG LYSVALPHEr (Metabolism (Formation/Degradation) of LysValPhe): L-Lysine + L-Phenylalanine + L-Valine = 2 H2O H2O + Lysyl-Valyl-Phenylalanine
- VMH LYSVALPHEr: 2 Water + Lysyl-Valyl-Phenylalanine => L-lysine + L-phenylalanine + L-valine
